# The Prokaryotic 2 TMS domain Protein (Pr2TM) Family (TC 9.B.304)

Transporter Classification Database family. Class 9: Incompletely Characterized Transport Systems; subclass 9.B: Putative transport proteins.

9.B.204. The Prokaryotic 2 TMS domain Protein (Pr2TM) Family

This family is widespread in bacteria and archaea. The 2 TMS domain is referred to as 2TM with Pfam # 13239. It may be involved in cell lysis or peptidoglycan turnover, and thus, could be a holin (TC subclass # 1.E). Some of these proteins have a C-terminal MAS protein import receptor domain (Pfam # 02064).